Insulin- and IGF-1-signaling pathways
Insulin Receptor Signaling in Normal and Insulin-Resistant States. Jérémie Boucher, et al. Cold Spring Harb Perspect Biol. 2014 Jan;6(1):a009191. PMC3941218, F1

Insulin- and IGF-1-signaling pathways. Activation of insulin and IGF-1 receptors by their ligands initiates a cascade of phosphorylation events. A conformational change and autophosphorylation of the receptors occur at the time of ligand binding, leading to the recruitment and phosphorylation of receptor substrates such as IRS and Shc proteins. Shc activates the Ras-MAPK pathway, whereas IRS proteins mostly activate the PI3K-Akt pathway by recruiting and activating PI3K, leading to the generation of second messenger PIP3. Membrane-bound PIP3 recruits and activates PDK-1, which phosphorylates and activates Akt and atypical PKCs. Akt mediates most of insulin's metabolic effects, regulating glucose transport, lipid synthesis, gluconeogenesis, and glycogen synthesis. Akt also plays a role in the control of cell cycle and survival. The Shc-Grb2-Sos-Ras-Raf-MAPK pathway controls cellular proliferation and gene transcription.

Text mining of the figure suggests these Homo sapiens genes: IGF1, IGF1R, IRS1, PDK1, TBC1D1, TBC1D4, TSC2, BAD, CASP9, MDM2
